Curated chemical-gene interactions, Comparative Toxicogenomics Database
Organism: Bombyx mori

The compound results in decreased activity of protein:
- AMY, SI (PMID 12568456)

Compound: fenvalerate (MeSH C017690)
